Relations of Homo sapiens CAMKV in Comparative Toxicogenomics Database, through Pathway Commons
This database curates links between chemicals and genes. Its gene-to-gene pairs are inferred by rule, often only because both genes are linked to the same chemical, so the cited papers may not show a direct effect.

CAMKV has its expression controlled by NOG [PMID 27188386].
CAMKV is affected by 17beta-estradiol [PMID 31614463]; N-nitrosodiethylamine [PMID 21527772]; aflatoxin B1 [PMID 27153756]; aldehyde [PMID 25014914]; all-trans-retinoic acid [PMID 23724009]; benzo[a]pyrene [PMID 27901495]; benzo[e]pyrene [PMID 30157460]; bis(2-ethylhexyl) phthalate [PMID 31163220]; butanal [PMID 26079696]; cadmium atom [PMID 35301059]; carbamazepine [PMID 25979313]; dorsomorphin [PMID 27188386]; ethylbenzene [PMID 33438815]; ivermectin [PMID 32959892]; methapyrilene [PMID 30157460]; pentanal [PMID 26079696]; phenylmercury acetate [PMID 26272509, 27188386]; propanal [PMID 26079696]; toluene [PMID 33438815]; valproic acid [PMID 29154799]; xylene [PMID 33438815].